Regulon: PUR regulon
Species: Shewanella sp ANA-3
Database: RegPrecise 3
Biological process: Purine metabolism
Regulator family: [Other]
Regulog: PUR - Shewanellaceae
Regulator type: Transcription factor
Size: 9 genes in 4 operons
Method: comparative genomics reconstruction; positions are relative to the first gene's start codon

Regulated operons:
- guaB-guaA. Site: TATAATCCCGCCGCAATATT at -59 (score 4.5). Genes: guaB (Shewana3_1235): Inosine-5'-monophosphate dehydrogenase (EC 1.1.1.205); guaA (Shewana3_1236): GMP synthase [glutamine-hydrolyzing] (EC 6.3.5.2).
- purE-purK. Site: TATTATTCTGCGCCATGATG at -113 (score 4.8). Genes: purE (Shewana3_3155): Phosphoribosylaminoimidazole carboxylase catalytic subunit (EC 4.1.1.21); purK (Shewana3_3156): Phosphoribosylaminoimidazole carboxylase ATPase subunit (EC 4.1.1.21).
- purM-purN. Site: TAGAATACCGCCGCATAAAA at -52 (score 5.6). Genes: purM (Shewana3_2545): Phosphoribosylformylglycinamidine cyclo-ligase (EC 6.3.3.1); purN (Shewana3_2546): Phosphoribosylglycinamide formyltransferase (EC 2.1.2.2).
- gcvT-gcvH-gcvP. Site: TATAATTTCGCCGCATTTTA at -228 (score 5.6). Genes: gcvT (Shewana3_3501): Aminomethyltransferase (glycine cleavage system T protein) (EC 2.1.2.10); gcvH (Shewana3_3500): Glycine cleavage system H protein; gcvP (Shewana3_3499): Glycine dehydrogenase [decarboxylating] (glycine cleavage system P protein) (EC 1.4.4.2).
